MNXR100492: Hydrogen peroxide synthesis (NADPH dependent)

Reaction: H(+) + O2 + NADPH = NADP(+) + H2O2
Mass and charge balanced.
Compounds:
- H(+) (MNXM1; mnx:PROTON), H, charge 1, SMILES [H+]
- O2 (MNXM735438; chebi:15379), O2, charge 0, SMILES O=O
- NADPH (MNXM738702; chebi:57783), C21H26N7O17P3, charge -4, SMILES NC(=O)C1=CN([C@@H]2O[C@H](COP(=O)([O-])OP(=O)([O-])OC[C@H]3O[C@@H](N4C=NC5=C4N=CN=C5N)[C@H](OP(=O)([O-])[O-])[C@@H]3O)[C@@H](O)[C@H]2O)C=CC1
- NADP(+) (MNXM5; chebi:58349), C21H25N7O17P3, charge -3, SMILES NC(=O)C1=CC=C[N+]([C@@H]2O[C@H](COP(=O)([O-])OP(=O)([O-])OC[C@H]3O[C@@H](N4C=NC5=C4N=CN=C5N)[C@H](OP(=O)([O-])[O-])[C@@H]3O)[C@@H](O)[C@H]2O)=C1
- H2O2 (MNXM732620; chebi:16240), H2O2, charge 0, SMILES [H]OO[H]
EC numbers: 1.14.13.225 (F-actin monooxygenase); 1.6.3.1 (NAD(P)H oxidase (H2O2-forming))

The same reaction in each source database:
- BiGG H2O2syn (Hydrogen peroxide synthesis (NADPH dependent)): Hydrogen peroxide + Nicotinamide adenine dinucleotide phosphate = H+ + Nicotinamide adenine dinucleotide phosphate - reduced + O2 O2
- KEGG R07172 (NADPH:oxygen oxidoreductase): NADPH + H+ + Oxygen <=> NADP+ + Hydrogen peroxide
- Rhea 11260: NADPH + O2 + H(+) = H2O2 + NADP(+)
- SABIO-RK 7702: H+ + NADPH + O2 = NADP+ + H2O2
- ModelSEED rxn04958 (NADPH:oxygen oxidoreductase; NAD(P)H oxidase; NAD(P)H:oxygen oxidoreductase; NADPH oxidase; R07172; THOX2; ThOX; dual oxidase; p138tox; thyroid NADPH oxidase; thyroid oxidase; thyroid oxidase 2): NADPH + O2 + H+ = NADP + H2O2
- VMH H2O2syn: O2 + h + Nicotinamide adenine dinucleotide phosphate - reduced => Hydrogen peroxide + Nicotinamide adenine dinucleotide phosphate
